Curated chemical-gene interactions, Comparative Toxicogenomics Database
Organism: Homo sapiens

Interactions in context:
- the compound binds to and results in decreased activity of AKT1 protein (PMID 19309081)

Compound: kalafungin (MeSH C013079)
